Loss of Canonical Smad4 Signaling Promotes KRAS Driven Malignant Transformation of Human Pancreatic Duct Epithelial Cells and Metastasis
Loss of Canonical Smad4 Signaling Promotes KRAS Driven Malignant Transformation of Human Pancreatic Duct Epithelial Cells and Metastasis . Lisa Leung, et al. PLoS One. 2013;8(12):e84366. PMC3873993, F5

(A) The evolution from normal pancreatic duct epithelial cell to tumor cell line. The pathway alterations found in the analyses of the genomic and expression arrays between each transition are listed above the arrows. The red and blue alterations represent gains or upregulation, and losses or downregulation, respectively. (B) The pathways that were altered in the pancreatic duct cell carcinogenesis model. Yellow and purple corresponds to changes seen in the TβR and TβR-KRAS cell lines, respectively.

Candidate Homo sapiens genes, from OCR of the figure and alias matching: WNT3A, WNT5A, WNT11, ACTA2, WNT7A, ACTB, ACTA1, ACTG1, WNT2B, KRAS, ACTC1, WNT9B, WNT10A, WNT5B, WNT3, TGFB2, TGFB3, PGF, WNT8A, WNT8B, WNT10B, VEGFC, ACTG2, SMAD4, WNT4, WNT1, TGFB1, WNT7B, VEGFA, VEGFB, WNT6, WNT16, WNT9A, WNT2, VEGFD
